# lysophosphatidic acid receptor 5
KEGG ortholog K08390
Symbol: LPAR5, GPR92

## Pathways
  Rap1 signaling pathway (map04015)
  Phospholipase D signaling pathway (map04072)
  PI3K-Akt signaling pathway (map04151)
  Regulation of actin cytoskeleton (map04810)
  Pathogenic Escherichia coli infection (map05130)
  Pathways in cancer (map05200)

## Functional classification
  KEGG Orthology (KO) > Brite Hierarchies > Protein families: signaling and cellular processes > G protein-coupled receptors
  G protein-coupled receptors > Rhodopsin family > Lipid > Lysophosphatidic acid

## Genes in model organisms
  Homo sapiens (human): LPAR5
  Mus musculus (house mouse): Lpar5
  Rattus norvegicus (rat): Lpar5

## References
  Hu J et al. Lysophosphatidic acid receptor 5 inhibits B cell antigen receptor signaling and antibody response. J Immunol 193:85-95 (2014) doi:10.4049/jimmunol.1300429
